diuron + 2 reduced [2Fe-2S]-[ferredoxin] + O2 + 2 H(+) = 3-(3,4-dichlorophenyl)-1-methylurea + formaldehyde + 2 oxidized [2Fe-2S]-[ferredoxin] + H2O
Rhea reaction RHEA:65788

Left side:
- diuron: CHEBI:116509; formula C9H10Cl2N2O, charge 0; SMILES CN(C)C(=O)Nc1ccc(Cl)c(Cl)c1
- O2 [dioxygen]: CHEBI:15379; formula O2, charge 0; SMILES O=O
- 2 x reduced [2Fe-2S]-[ferredoxin]: GENERIC:10001; reactive part [2Fe-2S](1+) (CHEBI:33738)
- 2 x H(+) [hydron]: CHEBI:15378; formula H, charge 1; SMILES [H+]
Right side:
- 3-(3,4-dichlorophenyl)-1-methylurea [diuron-desmethyl]: CHEBI:83466; formula C8H8Cl2N2O, charge 0; SMILES CNC(=O)Nc1ccc(Cl)c(Cl)c1
- formaldehyde: CHEBI:16842; formula CH2O, charge 0; SMILES C=O
- H2O [water]: CHEBI:15377; formula H2O, charge 0; SMILES O
- 2 x oxidized [2Fe-2S]-[ferredoxin]: GENERIC:10000; reactive part [2Fe-2S](2+) (CHEBI:33737)
Reaction SMILES (left to right): CN(C)C(=O)NC1=CC=C(Cl)C(Cl)=C1.S1[Fe]S[Fe+]1.S1[Fe]S[Fe+]1.O=O.[H+].[H+]>>CNC(=O)NC1=CC=C(Cl)C(Cl)=C1.[H]C([H])=O.S1[Fe+]S[Fe+]1.S1[Fe+]S[Fe+]1.[H]O[H]
Status: approved, chemically balanced.
Cross-references: MetaCyc RXN-21362
Specific form of: a 1,1-dimethyl-3-phenylurea + 2 reduced [2Fe-2S]-[ferredoxin] + O2 + 2 H(+) = a 1-methyl-3-phenylurea + formaldehyde + 2 oxidized [2Fe-2S]-[ferredoxin] + H2O (RHEA:65768)

Enzymes curated in Swiss-Prot (2 proteins, 1 organisms):
- Sphingobium sp. (strain YBL2): pdmA, N,N-dimethyl phenylurea N-demethylase subunit alpha (S5RR11; physiological direction left-to-right; experimental; PMID:24123738); pdmB, N,N-dimethyl phenylurea N-demethylase subunit beta (S5SC42; physiological direction left-to-right; experimental; PMID:24123738)

Literature: PMID:24123738
